D-glycero-D-manno-heptose 7-phosphate biosynthesis in Trichlorobacter lovleyi (strain ATCC BAA-1151 / DSM 17278 / SZ) (Geobacter lovleyi)

Class: Carbohydrate biosynthesis

Sub-pathway: D-glycero-alpha-D-manno-heptose 7-phosphate and D-glycero-beta-D-manno-heptose 7-phosphate from sedoheptulose 7-phosphate
Step 1 of 1: Phosphoheptose isomerase, gene gmhA (Glov_0978), UniProt B3E5N0, EC 5.3.1.28
  2 D-sedoheptulose 7-phosphate = D-glycero-alpha-D-manno-heptose 7-phosphate + D-glycero-beta-D-manno-heptose 7-phosphate [RHEA:27489]
  Cofactors: Zn(2+)
  Location: Cytoplasm
  Function: Catalyzes the isomerization of sedoheptulose 7-phosphate in D-glycero-D-manno-heptose 7-phosphate.
  Evidence for the pathway: by sequence model
